SynGO synapse annotation of Eif3b
Organism: Mus musculus
Type: Gene Ontology causal activity model
Rationale: The protein co-purifies with post-synaptic densities in a purification scheme starting from juvenile mouse hippocampus, and is identified by mass spectrometry. - The protein is listed in Sup.Table S12 tab "other fractions". 19/09/2018 Pim - Protein mentioned on row 2360 of Suppl.Table.12. Experimental description: "juvenile mouse hippocampus"
Gene products: Eif3b

Annotated activities:
1. activity of Eif3b [PMID 25211037]
   occurs in: synapse (part of hippocampal formation) [PMID 25211037]